A KEGG ortholog group

Functional classification:
* KEGG Orthology (KO) > Brite Hierarchies > Protein families: signaling and cellular processes > Cell adhesion molecules
* Cell adhesion molecules > Cadherins > Cadherin related

This ortholog is cadherin-related family member 3.
KEGG ortholog K16503
Symbol: CDHR3, CDH28

Genes in model organisms:
* Homo sapiens (human): CDHR3
* Mus musculus (house mouse): Cdhr18, Cdhr3
* Rattus norvegicus (rat): Cdhr18, Cdhr3

References:
* Bochkov YA et al. Cadherin-related family member 3, a childhood asthma susceptibility gene product, mediates rhinovirus C binding and replication. Proc Natl Acad Sci U S A 112:5485-90 (2015) PMID:25848009
